Organism: Homo sapiens

Regulation collected from pathway and interaction resources:
FBXO38 (F-box only protein 38) activates [this gene product] [HPRD, Lit-BM-17, SIGNOR; PMID 14729953]
AR (Androgen receptor) regulates transcription of [this gene product] [HTRIdb; PMID 20610535]
EPAS1 (Endothelial PAS domain-containing protein 1) regulates transcription of [this gene product] [PAZAR; PMID 20061373]
FOXP3 (Forkhead box protein P3) regulates transcription of [this gene product] [HTRIdb; PMID 20554955]
MYC (Myc proto-oncogene protein) represses transcription of [this gene product] [TFactS; PMID 11085504]
STAT1 (Signal transducer and activator of transcription 1-alpha/beta) regulates transcription of [this gene product] [PAZAR, ReMap, DoRothEA confidence B; PMID 17558387]
hsa-miR-370-5p targets the mRNA of [this gene product] [miRTarBase; PMID 34686662]

Intercellular roles and location: intracellular

Target: KLF7
Identifier: O75840
Protein name: Krueppel-like factor 7